Nigericin
Haliotis discus hannai, Comparative Toxicogenomics Database, MeSH D009550

Effects on cell and tissue processes:
- Calcitriol inhibits the reaction [[lipopolysaccharide, Escherichia coli O111 B4 co-treated with Nigericin] results in increased positive regulation of protein homooligomerization] (PMID 34637036)
- Calcitriol inhibits the reaction [[[lipopolysaccharide, Escherichia coli O111 B4 co-treated with Nigericin] results in increased positive regulation of protein homooligomerization] which results in increased protein-containing complex assembly] (PMID 34637036)
- [lipopolysaccharide, Escherichia coli O111 B4 co-treated with Nigericin] results in increased positive regulation of protein homooligomerization (PMID 34637036)
- [[lipopolysaccharide, Escherichia coli O111 B4 co-treated with Nigericin] results in increased positive regulation of protein homooligomerization] which results in increased protein-containing complex assembly (PMID 34637036)
